Relations of Homo sapiens AKAP9 in Comparative Toxicogenomics Database, through Pathway Commons
Pathway Commons computed the links between genes from records about chemicals. Many just mean that two genes share a chemical or a treatment in the cited papers.

AKAP9 has its expression controlled by NOG [PMID 27188386]; PIK3CA [PMID 20453058]; PPARA [PMID 19710929]; TP53 [PMID 19946333].
AKAP9 is affected by (-)-demecolcine [PMID 23649840]; (-)-epigallocatechin 3-gallate [PMID 31195006]; 1,10-phenanthroline [PMID 19502547]; 17beta-estradiol [PMID 20068009, 31614463, 32145629]; 8-Br-cAMP [PMID 22079614]; Arsenic [PMID 16835338]; Arsenic Trioxide [PMID 15894607, 20458559]; CGP 52608 [PMID 28238834]; FR900359 [PMID 37730182]; Resveratrol [PMID 23557933]; all-trans-retinoic acid [PMID 15498508, 15894607, 33167477]; benzo[a]pyrene diol epoxide I [PMID 26238291]; bisphenol F [PMID 31601247]; butanal [PMID 26079696]; caffeine [PMID 31195006]; clorgyline [PMID 19691856]; cobalt dichloride [PMID 19376846]; copper(II) sulfate [PMID 19549813]; coumarin 460 [PMID 19502547]; cyclosporin A [PMID 25562108]; dicrotophos [PMID 28302478]; dorsomorphin [PMID 27188386]; emetine [PMID 19073175]; ethyl methanesulfonate [PMID 23649840]; formaldehyde [PMID 20655997, 23649840].
AKAP9 is affected by fulvestrant [PMID 31601247]; menadione [PMID 20044591]; methotrexate [PMID 16817978]; methyl methanesulfonate [PMID 23649840]; methylmercury chloride [PMID 28001369]; paracetamol [PMID 21420995]; perfluorooctane-1-sulfonic acid [PMID 27153767]; pirinixic acid [PMID 19710929]; progesterone [PMID 18070364]; ribonucleotide; sarin [PMID 19522546]; sodium arsenite [PMID 19073175, 28589171, 28595984]; tamibarotene [PMID 15498508]; tert-butyl hydroperoxide [PMID 15336504]; thimerosal [PMID 27188386]; trichostatin A [PMID 24935251, 26272509, 27188386]; valproic acid [PMID 23179753, 24383497, 24935251, 25192806, 25979313, 26272509 and 3 more].
AKAP9 is in a complex with RORA.